Curated chemical-gene interactions, Comparative Toxicogenomics Database
Organism: Canis lupus familiaris

Interactions in context:
- the compound inhibits the reaction [mastoparan results in increased activity of and affects the localization of GNAQ protein] (PMID 21671308)
- the compound inhibits the reaction [mastoparan results in increased secretion of HEXB protein] (PMID 21671308)
- the compound inhibits the reaction [Melitten results in increased secretion of HEXB protein] (PMID 21334356)
- the compound inhibits the reaction [Wasp Venoms results in increased secretion of HEXB protein] (PMID 21671308)

Compound: G(M1) Ganglioside (MeSH D005677)
